yhfU to yhfR operon
Bacillus subtilis 168, SubtiWiki

Genes in order:
1. yhfU (BSU_10370)
2. yhfT (BSU_10360): unknown
3. yhfS (BSU_10350): unknown
4. yhfR (BSU_10340): unknown

Repressed by: birA
